Reaction class: C1y-C2y:*-*:C1x+C6a+N1x-C1x+C6a+N2x; N1x-N2x:*-*:C1x+C1y-C1x+C2y
KEGG reaction class RC00135 (atom-type changes at the reaction centre, the different atoms and the matched atoms)

## Substrate-product pairs
  D-Proline / 1-Pyrroline-2-carboxylate
  L-Proline / 1-Pyrroline-2-carboxylate
  L-Pipecolate / Delta1-Piperideine-2-carboxylate
  Thiomorpholine 3-carboxylate / 3,4-Dehydrothiomorpholine-3-carboxylate
  cis-4-Hydroxy-D-proline / 1-Pyrroline-4-hydroxy-2-carboxylate

## Reactions
  D-Proline + Acceptor <=> 1-Pyrroline-2-carboxylate + Reduced acceptor (R09496)
  L-Proline + NADP+ <=> 1-Pyrroline-2-carboxylate + NADPH + H+ (R01249)
  D-Proline + Oxygen <=> 1-Pyrroline-2-carboxylate + Hydrogen peroxide (R02894)
  L-Pipecolate + NADP+ <=> Delta1-Piperideine-2-carboxylate + NADPH + H+ (R02203)
  Thiomorpholine 3-carboxylate + NADP+ <=> 3,4-Dehydrothiomorpholine-3-carboxylate + NADPH + H+ (R04340)
  L-Proline + NAD+ <=> 1-Pyrroline-2-carboxylate + NADH + H+ (R01246)
  cis-4-Hydroxy-D-proline + Acceptor <=> 1-Pyrroline-4-hydroxy-2-carboxylate + Reduced acceptor (R11428)
  L-Pipecolate + NAD+ <=> Delta1-Piperideine-2-carboxylate + NADH + H+ (R02201)
  Thiomorpholine 3-carboxylate + NAD+ <=> 3,4-Dehydrothiomorpholine-3-carboxylate + NADH + H+ (R04339)
  cis-4-Hydroxy-D-proline + Oxygen <=> 1-Pyrroline-4-hydroxy-2-carboxylate + Hydrogen peroxide (R04221)

## Pathways
  Lysine degradation (rn00310)
  Arginine and proline metabolism (rn00330)
  D-Amino acid metabolism (rn00470)
  Tropane, piperidine and pyridine alkaloid biosynthesis (rn00960)
  Metabolic pathways (rn01100)

## Orthologs
  D-amino-acid oxidase [EC:1.4.3.3] (K00273)
  delta1-piperideine-2-carboxylate reductase [EC:1.5.1.21] (K13609)
  D-proline dehydrogenase [EC:1.5.99.13] (K17851)
  1-pyrroline-2-carboxylate reductase [NAD(P)H] [EC:1.5.1.49] (K19742)
  1-piperideine-2-carboxylate/1-pyrroline-2-carboxylate reductase [NAD(P)H] [EC:1.5.1.1] (K19743)
  D-hydroxyproline dehydrogenase [EC:1.5.99.-] (K21060)
  D-hydroxyproline dehydrogenase subunit beta [EC:1.5.99.-] (K21061)
  D-hydroxyproline dehydrogenase subunit alpha [EC:1.5.99.-] (K22549)
  D-hydroxyproline dehydrogenase subunit gamma (K22550)
